AHCY
Organism: Homo sapiens
Identifier: P23526
Protein name: Adenosylhomocysteinase

Regulation collected from pathway and interaction resources:
1. AR (Androgen receptor) regulates transcription of AHCY [HTRIdb; PMID 20610535]
2. Binding partners, no direction known: AHCY [HINT, HPRD; PMID 21226494, 25248746, 26037610, 28533090, 9586999, 10933798]; ANKRD40 [HINT, InnateDB, IntAct; PMID 25910212, 33961781, 35271311, 25416956, 31515488]; C1orf50 [HINT, HuRI, InnateDB, IntAct; PMID 25910212, 33961781, 25416956, 31515488, 32296183]

Intercellular roles and location: intracellular, receptor
NetPath pathways: T Cell Receptor (TCR)